Regulon: LacR regulon
Species: Bifidobacterium breve DSM 20213
Database: RegPrecise 3
Biological process: Lactose utilization
Effector: Lactose
Regulator family: LacI
Regulator locus tag: BIFBRE_01477, BIFBRE_00376
Regulog: LacR - Bifidobacteriaceae
Regulator type: Transcription factor
Size: 4 genes in 4 operons
Method: comparative genomics reconstruction; positions are relative to the first gene's start codon

Regulated operons:
Operon lacZ
  Site: AAAACTTCAGTATAGAACT at -303 (score 4.1)
  lacZ (BIFBRE_00377): Beta-galactosidase (EC 3.2.1.23)
Operon lacZ
  Sites: AAACCATAACTAAATGCAT at -221 (score 3.9); TTATATTTAGTAAACATTT at -56 (score 5)
  lacZ (BIFBRE_01480): Beta-galactosidase (EC 3.2.1.23)
Operon lacR
  Site: AACCCTTTACTAAAGTTTG at -32 (score 5.2)
  lacR (BIFBRE_00376): Transcriptional regulator of lactose utilization, LacI family
Operon lacS
  Site: AGTTCTATACTGAAGTTTT at -146 (score 4.1)
  lacS (BIFBRE_00378): Lactose and galactose permease, GPH translocator family
